Data on one enzyme class from the literature (BRENDA)
Reaction: + + 2 reduced ferredoxin [iron-sulfur] cluster + 2 H+ = + 2 oxidized ferredoxin [iron-sulfur] cluster +

Substrates and products:
- enzyme can attack benzylic and toluic alcohols as well as toluene and xylenes, probably with the formation of gem-diol intermediates which spontaneously dehydrate to yield the corresponding aldehydes; Pseudomonas putida [Eaton 1997]
- 4-(methylthio)toluene + O2 + 2 reduced ferredoxin [iron-sulfur] cluster + 2 H+ -> 4-(methylthio)benzyl alcohol + 2 oxidized ferredoxin [iron-sulfur] cluster + H2O; Pseudomonas putida [Nishio 2001]
- 4-chlorostyrene + O2 + 2 reduced ferredoxin [iron-sulfur] cluster + 2 H+ -> 4-chlorostyrene oxide + 2 oxidized ferredoxin [iron-sulfur] cluster + H2O; Pseudomonas putida [Nishio 2001]
- 4-ethyltoluene + O2 + 2 reduced ferredoxin [iron-sulfur] cluster + 2 H+ -> 4-ethylbenzyl alcohol + 2 oxidized ferredoxin [iron-sulfur] cluster + H2O; Pseudomonas putida [Nishio 2001]
- 4-fluorotoluene + O2 + 2 reduced ferredoxin [iron-sulfur] cluster + 2 H+ -> 4-fluorobenzyl alcohol + 2 oxidized ferredoxin [iron-sulfur] cluster + H2O; Pseudomonas putida [Nishio 2001]
- p-cymene + O2 + 2 reduced ferredoxin [iron-sulfur] cluster + 2 H+ -> 4-isopropylbenzyl alcohol + 2 oxidized ferredoxin [iron-sulfur] cluster + H2O; Pseudomonas putida [Nishio 2001, Eaton 1997]
- styrene + O2 + 2 reduced ferredoxin [iron-sulfur] cluster + 2 H+ -> styrene oxide + 2 oxidized ferredoxin [iron-sulfur] cluster + H2O; Pseudomonas putida [Nishio 2001]

Cofactors:
- [2Fe-2S]-center (reductase subunit CymAb); Pseudomonas putida [Eaton 1997]
- Ferredoxin; Pseudomonas putida [Nishio 2001]
- Ferredoxin (reductase subunit CymAb); Pseudomonas putida [Eaton 1997]

Function:
- physiological function (expression of all three components (cymMBA) in Escherichia coli leads to p-cymene methyl group hydroxylation, while expression of cymM and cymA along with the partially truncated cymB gene shows an 85% decrease in the hydroxylation capacity. The CymM gene product shows similarity to integral-membrane di-iron enzymes, while that CymB shows no significant similarity to other known proteins); Pseudomonas chlororaphis subsp. aureofaciens [Dutta 2010]

Expression:
- up-regulated (expression of subunits CymABM is induced by growth on p-cymene); Pseudomonas chlororaphis subsp. aureofaciens [Dutta 2012]

Subunits:
- x * 38400, calculated; Pseudomonas chlororaphis subsp. aureofaciens [Dutta 1997]
- x * 38433, calculated, x * 38000, SDS-PAGE of reductase component CymA; Pseudomonas chlororaphis subsp. aureofaciens [Dutta 2012]
- x * 43117, hydrolase subunit CymAa, x * 38295, reductase subunit CymAb, calculated; Pseudomonas putida [Eaton 1997]

Molecular weight:
- 39000 Da (gel fitlration, reductase component CymA); Pseudomonas chlororaphis subsp. aureofaciens [Dutta 2012]

pH optimum:
- 8.4 (NADH-cytochrome c reductase activity of subunit CymA); Pseudomonas chlororaphis subsp. aureofaciens [Dutta 2012]

Thermal stability:
- 30 °C (10 min, 42% loss of activity, NADH-cytochrome c reductase activity of subunit CymA); Pseudomonas chlororaphis subsp. aureofaciens [Dutta 2012]
- 50 °C (10 min, 98% loss of activity, NADH-cytochrome c reductase activity of subunit CymA); Pseudomonas chlororaphis subsp. aureofaciens [Dutta 2012]

Storage:
- 70°C, 50 mM potassium phosphate buffer (pH 7.0), 60% glycerol (v/v), subunit CymA is stable for 1 month; Pseudomonas chlororaphis subsp. aureofaciens [Dutta 2012]

Cloning:
- expression in Escherichia coli; Pseudomonas putida [Nishio 2001, Eaton 1997]

Enzyme: EC 1.14.15.25: p-cymene methyl-monooxygenase.
Synonyms: cymA, cymAa, CymB, CymM, p-cymene methyl hydroxylase
KEGG pathways: Microbial metabolism in diverse environments
MetaCyc pathways: p-cymene degradation to p-cumate
Protein:
- cymA (P95461); Pseudomonas chlororaphis subsp. aureofaciens [Dutta 1997]
- cymA (P95461), cymB (O84920), cymM (O84919) (P95461 i.e. reductase subunit CymA, cf. EC 1.8.1.3, O84920 i.e. subunit CymB, O84919 i.e. subunit CymM); Pseudomonas chlororaphis subsp. aureofaciens [Dutta 2012]
- cymA (P95461), cymB (O84920), cymM (O84919) (P95461 i.e. subunit CymA, O84920 i.e. subunit CymB, O84919 i.e. subunit CymM); Pseudomonas chlororaphis subsp. aureofaciens [Dutta 2010]
- cymAa (O33456), cymAb (O33457) (O33456 i.e. hydroxylase subunit CymAa, O33457 i.e. reductase subunit CymAb, cf. EC 1.8.1.3); Pseudomonas putida [Eaton 1997]
- cymAa (O33456), cymAb (O33457) (O33456 i.e. subunit CymAa, O33457 i.e. subunit CymAb); Pseudomonas putida [Nishio 2001]
Names used:
- cymA; Pseudomonas chlororaphis subsp. aureofaciens [Dutta 1997, Dutta 2010]
- CymB; Pseudomonas chlororaphis subsp. aureofaciens [Dutta 2010]
- CymM; Pseudomonas chlororaphis subsp. aureofaciens [Dutta 2010]

References:
[Nishio 2001] Nishio, T.; Patel, A.; Wang, Y.; Lau, P.C. Biotransformations catalyzed by cloned p-cymene monooxygenase from Pseudomonas putida F1 (2001), Appl. Microbiol. Biotechnol., 55, 321-325 .
[Dutta 1997] Dutta, T.K.; Gunsalus, I.C. Reductase gene sequences and protein structures p-cymene methyl hydroxylase (1997), Biochem. Biophys. Res. Commun., 233, 502-506 .
[Eaton 1997] Eaton, R.W. p-Cymene catabolic pathway in Pseudomonas putida F1 cloning and characterization of DNA encoding conversion of p-cymene to p-cumate (1997), J. Bacteriol., 179, 3171-3180 .
[Dutta 2012] Dutta, T.; Dutta, A.; Chakraborty, J.; Sarkar, J.; Pal Chowdhury, P.; Gunsalus, I. Purification and properties of reductase of the three-component p-cymene methyl hydroxylase from Pseudomonas chlororaphis subsp. aureofaciens (2012), Process Biochem., 47, 1263-1267 .
[Dutta 2010] Dutta, T.; Chakraborty, J.; Roy, M.; Ghosal, D.; Khara, P.; Gunsalus, I. Cloning and characterization of a p-cymene monooxygenase from Pseudomonas chlororaphis subsp. aureofaciens (2010), Res. Microbiol., 161, 876-882 .